Ortholog: glucan endo-1,3-beta-glucosidase 1/2/3
KEGG ortholog K19891
Symbol: GN1_2_3
EC: 3.2.1.39

Reactions catalysed
- 1,3-beta-D-Glucan + H2O <=> D-Glucose + 1,3-beta-D-Glucan (R00308)

Pathways
- Starch and sucrose metabolism (map00500)
- Metabolic pathways (map01100)

Functional classification
- KEGG Orthology (KO) > Brite Hierarchies > Protein families: signaling and cellular processes > Glycosylphosphatidylinositol (GPI)-anchored proteins
- Enzymes > 3. Hydrolases > 3.2  Glycosylases > 3.2.1  Glycosidases, i.e. enzymes that hydrolyse O- and S-glycosyl compounds > 3.2.1.39  glucan endo-1,3-beta-D-glucosidase
- Glycosylphosphatidylinositol (GPI)-anchored proteins > Enzymes

Genes in model organisms
- Arabidopsis thaliana (thale cress): AT1G11820, AT1G66250, AT2G01630
- Oryza sativa japonica (Japanese rice): 4332097, 4343350

Cross-references
- GO: 0042973
- CAZy: CBM43 GH17

References
- Borner GH et al. Identification of glycosylphosphatidylinositol-anchored proteins in Arabidopsis. A proteomic and genomic analysis. Plant Physiol 132:568-77 (2003) doi:10.1104/pp.103.021170
